Organism: Escherichia coli K-12
EC: 3.5.-.-
Copies in the complex: 12

Function:
Involved in carbohydrate binding. Catalyzes the conversion of fructoselysine 6-phosphate to glucose 6-phosphate and lysine.

Reactions catalysed:
Fructoselysine-6-phosphate + Water <=> β-D-Glucose 6-phosphate + L-Lysine

Enzyme or complex: fructoselysine 6-phosphate deglycase (Fructoselysine 6-phosphate deglycase, frlB, UniProt P0AC00)